# 3-Hydroxy-2-nitroestra-1,3,5(10)-trien-17-one
KEGG compound C15018
Also called: 2-Nitroestrone

Properties
Formula: C18H21NO4
Exact mass: 315.1471
Mol weight: 315.3636

Cross-references
PubChem: 17396015
ChEBI: 79541
NIKKAJI: J1.060.583K
